Reaction: H2O + Dihydroorotate <-> N-Carbamoyl-DL-aspartate (SABIO-RK)

Mus musculus: dihydroorotase (EC 3.5.2.3), Cad (B2RQC6). Source: The effects of pH and inhibitors upon the catalytic activity of the dihydroorotase of multienzymatic protein pyr1-3 from mouse Ehrlich ascites carcinoma (PMID 6102565).
  - H2O + Dihydroorotate => N-Carbamoyl-DL-aspartate; tissue Ehrlich ascites tumor cell; cofactor Zn2+; rate law Michaelis-Menten; pH 7.33, 37 °C; Km(Dihydroorotate) 2.5e-05 M